Reactions with no subsystem in Aspergillus nidulans (part 2 of 3)
Subsystem of David2008 - Genome-scale metabolic network of Aspergillus nidulans (iHD666) (BioModels MODEL1507180016), a genome-scale metabolic model of Aspergillus nidulans. It holds 1205 reactions.

405. AN9408.2a
   ACCOA + ACP <=> ACACP + COA  (cell)

406. AN7873.2a
   ACCOA + ACP <=> ACACP + COA  (cell)

407. AN3381.2a
   ACCOA + ACP <=> ACACP + COA  (cell)

408. AN5904.2/AN9408.2/AN9407.2b
   ACACP + 5 MALACP + 10 NADPH => 5 ACP + C120ACP + 5 CO2 + 10 NADP  (cell)

409. AN5599.2b
   0.0798 C120ACP + 0.0835 C140ACP + 0.1052 C141ACP + 0.7732 C160ACP + 0.139 C161ACP + 0.0991 C162ACP + 0.1355 C170ACP + 0.2765 C180ACP + 0.4377 C181ACP + 0.9546 C182ACP + 0.1805 C183ACP + 0.0148 C200ACP + T3P2 => ACP + AT3P2  (cell)

410. AN6991.2
   AT3P2 + NADPH => AGL3P + NADP  (cell)

411. AN6139.2
   AGL3P + 0.0798 C120ACP + 0.0835 C140ACP + 0.1052 C141ACP + 0.7732 C160ACP + 0.139 C161ACP + 0.0991 C162ACP + 0.1355 C170ACP + 0.2765 C180ACP + 0.4377 C181ACP + 0.9546 C182ACP + 0.1805 C183ACP + 0.0148 C200ACP => ACP + PA  (cell)

412. AN5166.2b
   CTP + PA <=> CDPDG + PPi  (cell)

413. AN5661.2a
   CDPDG + SER <=> CMP + PS  (cell)

414. AN3188.2
   PS => CO2 + PE  (cell)

415. AN2154.2
   PE + SAM => PMME + SAH  (cell)

416. AN1376.2a
   PMME + SAM => PDME + SAH  (cell)

417. AN1376.2b
   PDME + SAM => PC + SAH  (cell)

418. AN6712.2/AN6211.2/AN7604.2a
   PC => 0.0798 C120ACP + 0.0835 C140ACP + 0.1052 C141ACP + 0.7732 C160ACP + 0.139 C161ACP + 0.0991 C162ACP + 0.1355 C170ACP + 0.2765 C180ACP + 0.4377 C181ACP + 0.9546 C182ACP + 0.1805 C183ACP + 0.0148 C200ACP + LPC  (cell)

419. AN6159.2
   0.0821 C120ACP + 0.0444 C140ACP + 0.0407 C141ACP + 0.0081 C150ACP + 0.5161 C160ACP + 0.0681 C161ACP + 0.0276 C162ACP + 0.0039 C170ACP + 0.086 C180ACP + 1.2429 C181ACP + 1.087 C182ACP + 0.1051 C183ACP + 0.02 C200ACP + DAGLY => ACP + TAGLY  (cell)

420. AN4684.2a
   TAGLY => 0.0821 C120ACP + 0.0444 C140ACP + 0.0407 C141ACP + 0.0081 C150ACP + 0.5161 C160ACP + 0.0681 C161ACP + 0.0276 C162ACP + 0.0039 C170ACP + 0.086 C180ACP + 1.2429 C181ACP + 1.087 C182ACP + 0.1051 C183ACP + 0.02 C200ACP + DAGLY  (cell)

421. AN4778.2a
   CDPCHO + DAGLY => CMP + PC  (cell)

422. AN4778.2b
   CDPETN + DAGLY <=> CMP + PE  (cell)

423. AN6712.2/AN6211.2/AN7604.2b
   PE => 0.0798 C120ACP + 0.0835 C140ACP + 0.1052 C141ACP + 0.7732 C160ACP + 0.139 C161ACP + 0.0991 C162ACP + 0.1355 C170ACP + 0.2765 C180ACP + 0.4377 C181ACP + 0.9546 C182ACP + 0.1805 C183ACP + 0.0148 C200ACP + LPE  (cell)

424. AN4684.2b
   DAGLY => 0.0821 C120ACP + 0.0444 C140ACP + 0.0407 C141ACP + 0.0081 C150ACP + 0.5161 C160ACP + 0.0681 C161ACP + 0.0276 C162ACP + 0.0039 C170ACP + 0.086 C180ACP + 1.2429 C181ACP + 1.087 C182ACP + 0.1051 C183ACP + 0.02 C200ACP + MAGLY  (cell)

425. AN8046.2b
   DAGLY => 0.0821 C120ACP + 0.0444 C140ACP + 0.0407 C141ACP + 0.0081 C150ACP + 0.5161 C160ACP + 0.0681 C161ACP + 0.0276 C162ACP + 0.0039 C170ACP + 0.086 C180ACP + 1.2429 C181ACP + 1.087 C182ACP + 0.1051 C183ACP + 0.02 C200ACP + MAGLY  (cell)

426. AN5321.2b
   DAGLY => 0.0821 C120ACP + 0.0444 C140ACP + 0.0407 C141ACP + 0.0081 C150ACP + 0.5161 C160ACP + 0.0681 C161ACP + 0.0276 C162ACP + 0.0039 C170ACP + 0.086 C180ACP + 1.2429 C181ACP + 1.087 C182ACP + 0.1051 C183ACP + 0.02 C200ACP + MAGLY  (cell)

427. AN7046.2b
   DAGLY => 0.0821 C120ACP + 0.0444 C140ACP + 0.0407 C141ACP + 0.0081 C150ACP + 0.5161 C160ACP + 0.0681 C161ACP + 0.0276 C162ACP + 0.0039 C170ACP + 0.086 C180ACP + 1.2429 C181ACP + 1.087 C182ACP + 0.1051 C183ACP + 0.02 C200ACP + MAGLY  (cell)

428. 2.4.1.46
   DAGLY + UDPGAL <=> MGDG + UDP  (cell)

429. 2.4.1.184
   MGDG + UDPGAL <=> DGDG + UDP  (cell)

430. AN8046.2a
   TAGLY => 0.0821 C120ACP + 0.0444 C140ACP + 0.0407 C141ACP + 0.0081 C150ACP + 0.5161 C160ACP + 0.0681 C161ACP + 0.0276 C162ACP + 0.0039 C170ACP + 0.086 C180ACP + 1.2429 C181ACP + 1.087 C182ACP + 0.1051 C183ACP + 0.02 C200ACP + DAGLY  (cell)

431. AN5321.2a
   TAGLY => 0.0821 C120ACP + 0.0444 C140ACP + 0.0407 C141ACP + 0.0081 C150ACP + 0.5161 C160ACP + 0.0681 C161ACP + 0.0276 C162ACP + 0.0039 C170ACP + 0.086 C180ACP + 1.2429 C181ACP + 1.087 C182ACP + 0.1051 C183ACP + 0.02 C200ACP + DAGLY  (cell)

432. AN7046.2a
   TAGLY => 0.0821 C120ACP + 0.0444 C140ACP + 0.0407 C141ACP + 0.0081 C150ACP + 0.5161 C160ACP + 0.0681 C161ACP + 0.0276 C162ACP + 0.0039 C170ACP + 0.086 C180ACP + 1.2429 C181ACP + 1.087 C182ACP + 0.1051 C183ACP + 0.02 C200ACP + DAGLY  (cell)

433. AN7989.2
   PS => CO2 + PE  (cell)

434. AN7385.2
   PS => CO2 + PE  (cell)

435. AN0913.2
   CDPDG + MYOI => CMP + PINS  (cell)

436. AN5982.2
   ATP + PINS => ADP + PINSP  (cell)

437. AN0038.2
   ATP + PINS => ADP + PINSP  (cell)

438. AN6975.2
   ATP + PINS => ADP + PINSP  (cell)

439. AN4709.2a
   ATP + PINS => ADP + PINSP  (cell)

440. AN4278.2
   ATP + PINS => ADP + PINS4P  (cell)

441. AN2766.2
   ATP + PINS4P => ADP + D45PI  (cell)

442. AN0664.2
   D45PI => DAGLY + TPI  (cell)

443. AN2947.2
   D45PI => DAGLY + TPI  (cell)

444. AN4709.2b
   ATP + PINS => ADP + PINS4P  (cell)

445. AN4991.2a
   CER3 + PINS => IPC  (cell)

446. AN6534.2
   GDPMAN + IPC => MIPC  (cell)

447. AN4991.2b
   MIPC + PINS => M(IP)2C  (cell)

448. AN2124.2a
   PA => DAGLY + PI  (cell)

449. AN1671.2a
   PA => DAGLY + PI  (cell)

450. AN1292.2
   PA => DAGLY + PI  (cell)

451. Pmm_PA
   PA <=> PAm  (cell)

452. AN5379.2
   AT3P2 + NADPH => AGL3P + NADP  (cell)

453. AN5904.2/AN9408.2/AN9407.2c
   ACACP + 6 MALACP + 12 NADPH => 6 ACP + C140ACP + 6 CO2 + 12 NADP  (cell)

454. AN5904.2/AN9408.2/AN9407.2d
   ACACP + 6 MALACP + 11 NADPH => 6 ACP + C141ACP + 6 CO2 + 11 NADP  (cell)

455. AN5904.2/AN9408.2/AN9407.2e
   ACACP + 7 MALACP + 14 NADPH => 7 ACP + C160ACP + 7 CO2 + 14 NADP  (cell)

456. AN5904.2/AN9408.2/AN9407.2f
   ACACP + 7 MALACP + 13 NADPH => 7 ACP + C161ACP + 7 CO2 + 13 NADP  (cell)

457. AN5904.2/AN9408.2/AN9407.2g
   ACACP + 8 MALACP + 16 NADPH => 8 ACP + C180ACP + 8 CO2 + 16 NADP  (cell)

458. AN5904.2/AN9408.2/AN9407.2h
   ACACP + 8 MALACP + 15 NADPH => 8 ACP + C181ACP + 8 CO2 + 15 NADP  (cell)

459. AN5904.2/AN9408.2/AN9407.2i
   ACACP + 8 MALACP + 14 NADPH => 8 ACP + C182ACP + 8 CO2 + 14 NADP  (cell)

460. AN5904.2/AN9408.2/AN9407.2j
   2 ACACP + 17 MALACP + 34 NADPH => 17 ACP + 2 C150ACP + 17 CO2 + 34 NADP  (cell)

461. AN5904.2/AN9408.2/AN9407.2k
   ACACP + 7 MALACP + 12 NADPH => 7 ACP + C162ACP + 7 CO2 + 12 NADP  (cell)

462. AN5904.2/AN9408.2/AN9407.2l
   2 ACACP + 19 MALACP + 38 NADPH => 19 ACP + 2 C170ACP + 19 CO2 + 38 NADP  (cell)

463. AN5904.2/AN9408.2/AN9407.2m
   ACACP + 8 MALACP + 13 NADPH => 8 ACP + C183ACP + 8 CO2 + 13 NADP  (cell)

464. AN5904.2/AN9408.2/AN9407.2n
   ACACP + 9 MALACP + 18 NADPH => 9 ACP + C200ACP + 9 CO2 + 18 NADP  (cell)

465. Pmm_GL3P
   GL3P => GL3Pm  (cell)

466. AN5589.2
   ATP + GL => ADP + GL3P  (cell)

467. Pcm_Glycerol
   GLe <=> GL  (cell)

468. AN7193.2b
   GLYN + NADPH => GL + NADP  (cell)

469. AN8935.2c
   FALD + XUL5P <=> GLYN + T3P1  (cell)

470. AN0688.2c
   FALD + XUL5P <=> GLYN + T3P1  (cell)

471. AN6792.2
   NADH + T3P2 => GL3P + NAD  (cell)

472. AN0354.2
   E4P + PEP => 3DDAH7P + PI  (cell)

473. AN2509.2
   O2 + TRP => FKYN  (cell)

474. AN4577.2
   FKYN => FOR + KYN  (cell)

475. AN5952.2a
   KYN => ALA + AN  (cell)

476. AN6645.2
   ALA + CHCOA <=> AONA + CO2 + COA  (cell)

477. AN3634.2
   AN + PRPP => NPRAN + PPi  (cell)

478. AN0648.2b
   NPRAN => CPAD5P  (cell)

479. AN0648.2c
   CPAD5P => CO2 + IGP  (cell)

480. AN1857.2a
   KYN => ALA + AN  (cell)

481. AN5200.2
   KYN + NADPH + O2 => HKYN + NADP  (cell)

482. AN5952.2b
   HKYN => ALA + HAN  (cell)

483. EST_1.13.11.6
   HAN + O2 => CMUSA  (cell)

484. 4.1.1.45_AN0050.2
   CMUSA => AM6SA + CO2  (cell)

485. AN1689.2h
   AM6SA + NAD => AMUCO + NADH  (cell)

486. 1.5.1.-_AN8243.2
   AMUCO + NADPH => AKA + NADP + NH3  (cell)

487. AN1857.2b
   HKYN => ALA + HAN  (cell)

488. AN1858.2
   O2 + TRP => FKYN  (cell)

489. AN1102.2
   PALCOA + SER => CO2 + COA + DHSPH  (cell)

490. AN1165.2
   DHSPH + NADPH => NADP + SPH  (cell)

491. AN0640.2
   NADPH + O2 + SPH => NADP + PSPH  (cell)

492. AN2464.2
   C260COA + PSPH => CER2 + COA  (cell)

493. AN0918.2
   CER2 + NADPH + O2 => CER3 + NADP  (cell)

494. AN3662.2
   C240COA + PSPH => CER2 + COA  (cell)

495. AN1176.2b
   ATP + PSPH => ADP + PHSP  (cell)

496. AN1176.2a
   ATP + SPH => ADP + DHSP  (cell)

497. AN2688.2c
   DHSP => PI + SPH  (cell)

498. AN1989.2
   DHSP => C16A + PETHM  (cell)

499. AN4303.2
   CTP + PETHM => CDPETN + PPi  (cell)

500. AN3728.2
   PALCOA + SER => CO2 + COA + DHSPH  (cell)

501. AN2666.2g
   NAD + THR => AC + GLY + NADH  (cell)

502. Pmm_THR
   THRm <=> THR  (cell)

503. Dmm_Acetaldehyde
   ACAL => ACALm  (cell) Closed in the default model.

504. AN4126.2c
   ACALm + NADm => ACm + NADHm  (cell)

505. AN1689.2c
   ACALm + NADm => ACm + NADHm  (cell)

506. AN9034.2b
   ACALm + NADm => ACm + NADHm  (cell)

507. AN4054.2b
   ACALm + NADm => ACm + NADHm  (cell)

508. AN0554.2g
   ACALm + NADm => ACm + NADHm  (cell)

509. AN1689.2g
   ACALm + NADm => ACm + NADHm  (cell)

510. AN4126.2g
   ACALm + NADm => ACm + NADHm  (cell)

511. AN9034.2f
   ACALm + NADm => ACm + NADHm  (cell)

512. AN4054.2f
   ACALm + NADm => ACm + NADHm  (cell)

513. AN7656.2a
   ACCOA + SPRMD => ASPERMD + COA  (cell)

514. AN3628.2
   ACCOA + PEPD => APEP + COA  (cell)

515. AN1409.2a
   2 ACCOA <=> AACCOA + COA  (cell)

516. AN4179.2a
   2 ACCOA <=> AACCOA + COA  (cell)

517. AN5698.2b
   2 ACCOA <=> AACCOA + COA  (cell)

518. AN4923.2
   COA + H3MCOA <=> AACCOA + ACCOA  (cell)

519. AN6126.2
   ACCOA + ATP + CO2 <=> ADP + MALCOA + PI  (cell)

520. AN5271.2c
   ACCOA + ATP + CO2 <=> ADP + MALCOA + PI  (cell)

521. AN4690.2c
   ACCOA + ATP + CO2 <=> ADP + MALCOA + PI  (cell)

522. AN7815.2/AN7814.2
   ACCOA + 9 MALCOA + O2 => NOR  (cell)

523. AN7821.2
   NADPH + NOR => AVN + NADP  (cell)

524. AN7818.2
   AVN + NADPH + O2 => HAVN + NADP  (cell)

525. AN7817.2
   HAVN + NAD + SAM => AVF + NADH  (cell)

526. AN7811.2
   AVF + O2 => VHA  (cell)

527. AN7816.2
   VHA => SAM + VAL  (cell)

528. AN7812.2
   VAL => VERB  (cell)

529. AN7813.2
   NAD + VERB => NADH + VERA  (cell)

530. AN7806.2a
   NADPH + VERA => DMST + NADP  (cell)

531. AN7069.2a
   DMST + SAM => SAH + ST  (cell)

532. AN9223.2a
   SAM + ST => OMST + SAH  (cell)

533. AN1601.2a
   NADPH + O2 + OMST => AFB1 + NADP  (cell)

534. AN3394.2a
   NADPH + O2 + OMST => AFB1 + NADP  (cell)

535. AN9222.2a
   NADPH + O2 + OMST => AFB1 + NADP  (cell)

536. AN1601.2b
   NADPH + O2 + OMST => AFG1 + NADP  (cell)

537. AN3394.2b
   NADPH + O2 + OMST => AFG1 + NADP  (cell)

538. AN9222.2b
   NADPH + O2 + OMST => AFG1 + NADP  (cell)

539. AN7808.2a
   NADPH + VERA => DMST + NADP  (cell)

540. AN7806.2b
   NADPH + VERB => DHDMST + NADP  (cell)

541. AN7069.2b
   DHDMST + SAM => DHST + SAH  (cell)

542. AN9223.2b
   DHST + SAM => DHOMST + SAH  (cell)

543. AN1601.2c
   DHOMST + NADPH + O2 => AFB2 + NADP  (cell)

544. AN3394.2c
   DHOMST + NADPH + O2 => AFB2 + NADP  (cell)

545. AN9222.2c
   DHOMST + NADPH + O2 => AFB2 + NADP  (cell)

546. AN1601.2d
   DHOMST + NADPH + O2 => AFG2 + NADP  (cell)

547. AN3394.2d
   DHOMST + NADPH + O2 => AFG2 + NADP  (cell)

548. AN9222.2d
   DHOMST + NADPH + O2 => AFG2 + NADP  (cell)

549. AN7808.2b
   NADPH + VERB => DHDMST + NADP  (cell)

550. AN7804.2a
   AVN + NADPH + O2 => HAVN + NADP  (cell)

551. AN7824.2a
   AVN + NADPH + O2 => HAVN + NADP  (cell)

552. AN7804.2b
   AVN + NADPH + O2 => HAVN + NADP  (cell)

553. AN7824.2b
   AVN + NADPH + O2 => HAVN + NADP  (cell)

554. AN7805.2
   NADPH + NOR => AVN + NADP  (cell)

555. AN7825.2
   ACCOA + 9 MALCOA + O2 => NOR  (cell)

556. MSA
   ACCOA + 3 MALCOA + NADPH => 6-MSA + 3 CO2 + 4 COA + NADP  (cell)

557. AN3805.2
   OA => AC + OXAL  (cell)

558. Pcm_Oxalate
   OXALe <=> OXAL  (cell)

559. AN6650.2a
   OA + PROPCOA <=> 2MCIT + COA  (cell)

560. Pcm_Oxaloacetate
   OAe <=> OA  (cell)

561. Pmm_Oxaloacetate
   OAm <=> OA  (cell)

562. AN6168.2a
   MAL + NADP => CO2 + NADPH + PYR  (cell)

563. AN6933.2a
   MAL + NADP => CO2 + NADPH + PYR  (cell)

564. Pcm_(S)-Malate
   MALe <=> MAL  (cell)

565. Pmm_CitMal
   CITm + MAL => CIT + MALm  (cell)

566. AN2435.2/AN2436.2
   ATP + CIT + COA => ACCOA + ADP + OA + PI  (cell)

567. Pcm_Citrate
   CITe <=> CIT  (cell)

568. Pmm_Citrate
   CITm <=> CIT  (cell)

569. AN6168.2c
   MALm + NADm => CO2m + NADHm + PYRm  (cell)

570. Pmm_Malate
   MALm <=> MAL  (cell)

571. Pmm_ICitMal
   ICITm + MAL => ICIT + MALm  (cell)

572. AN5790.2/AN1003.2b
   ICIT + NAD => AKG + CO2 + NADH  (cell)

573. AN2999.2b
   ICIT + NADP => AKG + CO2 + NADPH  (cell)

574. Pcm_Isocitrate
   ICITe <=> ICIT  (cell)

575. Pmm_Isocitrate
   ICITm <=> ICIT  (cell)

576. Pgm_Isocitrate
   ICIT + MALg => ICITg + MAL  (cell)

577. AN2999.2c
   ICITg + NADPg => AKGg + CO2g + NADPHg  (cell)

578. Dgm_CO2
   CO2g <=> CO2  (cell)

579. AN5634.2
   ICITg => GLXg + SUCCg  (cell)

580. AN6653.2
   ACCOAg + GLXg => COAg + MALg  (cell)

581. AN6279.2b
   ACARg + COAg <=> ACCOAg + CARg  (cell)

582. AN5356.2b
   ACAR + CARg <=> ACARg + CAR  (cell)

583. AN6499.2d
   MALg + NADg <=> NADHg + OAg  (cell)

584. Pgm_Malate
   MALg => MAL  (cell)

585. Pgm_Succinate
   SUCCg => SUCC  (cell)

586. AN8755.2
   ICITg => GLXg + SUCCg  (cell)

587. AN6209.2a
   SAICAR <=> AICAR + FUM  (cell)

588. AN4011.2a
   SAICAR <=> AICAR + FUM  (cell)

589. AN4011.2b
   ASUC <=> AMP + FUM  (cell)

590. Pcm_Fumarate
   FUMe <=> FUM  (cell)

591. AN5909.2b
   DOROA + Qm <=> OROA + QH2m  (cell)

592. AN5909.2a
   DOROA + O2 <=> H2O2 + OROA  (cell)

593. AN5884.2
   OROA + PRPP <=> OMP + PPi  (cell)

594. AN6157.2
   OMP => CO2 + UMP  (cell)

595. AN4258.2a
   ATP + UMP <=> ADP + UDP  (cell)

596. AN4258.2d
   ATP + UMP <=> ADP + UDP  (cell)

597. AN5939.2k
   UMP => PI + URI  (cell)

598. AN7502.2a
   GTP + URI => GDP + UMP  (cell)

599. AN5336.2k
   UMP => PI + URI  (cell)

600. AN7502.2c
   ATP + URI => ADP + UMP  (cell)

601. AN5655.2k
   UMP => PI + URI  (cell)

602. 2.4.2.3
   PI + URI <=> R1P + URA  (cell)

603. AN2867.2a
   R5P <=> R1P  (cell)

604. AN6490.2f
   HYXN + R1P <=> INS + PI  (cell)

605. AN2272.2c
   ATP + INS => ADP + IMP  (cell)

606. AN5716.2
   IMP + NAD => NADH + XMP  (cell)

607. AN5566.2
   ATP + GLN + XMP => AMP + GLU + GMP + PPi  (cell)

608. AN1395.2a
   ATP + GMP <=> ADP + GDP  (cell)

609. AN1395.2c
   dATP + GMP <=> dADP + GDP  (cell)

610. AN8216.2g
   ATP + dADP <=> ADP + dATP  (cell)

611. DNA_syn
   3.728 ATP + 0.242 dATP + 0.258 dCTP + 0.258 dGTP + 0.242 DTTP => 3.728 ADP + DNA + 3.728 PI  (cell)

612. AN5122.2d
   ATP + dAMP <=> ADP + dADP  (cell)

613. AN0259.2c
   ATP + dAMP <=> ADP + dADP  (cell)

614. AN5939.2h
   GMP => GSN + PI  (cell)

615. AN6490.2h
   GN + R1P <=> GSN + PI  (cell)

616. AN1115.2a
   GSN => GN + RIB  (cell)

617. AN6490.2e
   DG + PI <=> DR1P + GN  (cell)

618. AN6490.2a
   DU + PI <=> DR1P + URA  (cell)

619. AN6490.2b
   DT + PI <=> DR1P + THY  (cell)

620. AN6490.2c
   DIN + PI <=> DR1P + HYXN  (cell)

621. AN6490.2d
   DA + PI <=> AD + DR1P  (cell)

622. AN9083.2
   AD + PRPP => AMP + PPi  (cell)

623. AN6490.2g
   AD + R1P <=> ADN + PI  (cell)

624. AN6078.2a
   ADN => INS + NH3  (cell)

625. AN1115.2b
   ADN => AD + RIB  (cell)

626. AN6078.2c
   AD => HYXN + NH3  (cell)

627. AN6993.2b
   HYXN + PRPP => IMP + PPi  (cell)

628. AN5939.2i
   IMP => INS + PI  (cell)

629. AN5336.2i
   IMP => INS + PI  (cell)

630. AN5655.2i
   IMP => INS + PI  (cell)

631. AN7995.2
   ATP + RIB => ADP + R5P  (cell)

632. AN2440.2
   RL5P <=> R5P  (cell)

633. AN3169.2
   ATP + R5P <=> AMP + PRPP  (cell)

634. AN1965.2
   ATP + R5P <=> AMP + PRPP  (cell)

635. AN6711.2
   ATP + R5P <=> AMP + PRPP  (cell)

636. AN3748.2
   ATP + PRPP => PPi + PRBATP  (cell)

637. AN0797.2a
   PRBATP => PPi + PRBAMP  (cell)

638. AN0797.2b
   PRBAMP => PRFP  (cell)

639. AN2293.2
   PRFP => PRLP  (cell)

640. AN7430.2
   GLN + PRLP => AICAR + DIMGP + GLU  (cell)

641. AN6536.2
   DIMGP => IMACP  (cell)

642. AN2723.2b
   PRBAMP => PRFP  (cell)

643. AN2723.2a
   PRBATP => PPi + PRBAMP  (cell)

644. AN6637.2
   GLN + PRPP => GLU + PPi + PRAM  (cell)

645. AN8869.2
   PRPP + URA => PPi + UMP  (cell)

646. RNA_syn
   0.256 AMP + 2.544 ATP + 0.196 CMP + 0.286 GMP + 0.262 UMP => 2.544 ADP + 2.544 PI + RNA  (cell)

647. AN6993.2a
   PRPP + XAN => PPi + XMP  (cell)

648. AN5939.2j
   XMP => PI + XTSINE  (cell)

649. AN6490.2i
   R1P + XAN <=> PI + XTSINE  (cell)

650. AN5336.2j
   XMP => PI + XTSINE  (cell)

651. AN5655.2j
   XMP => PI + XTSINE  (cell)

652. AN6993.2c
   GN + PRPP => GMP + PPi  (cell)

653. AN5336.2h
   GMP => GSN + PI  (cell)

654. AN2272.2d
   ATP + GSN => ADP + GMP  (cell)

655. AN5655.2h
   GMP => GSN + PI  (cell)

656. AN0072.2
   R5P + URA <=> PURI5P  (cell)

657. AN6165.2
   R5P + URA <=> PURI5P  (cell)

658. AN3170.2
   R5P + URA <=> PURI5P  (cell)

659. AN2272.2a
   ATP + RIB => ADP + R5P  (cell)

660. AN2272.2b
   ADN + ATP => ADP + AMP  (cell)

661. AN3104.2
   ATT <=> UGC + Urea  (cell)

662. AN1480.2
   UGC <=> CO2 + GLX + 2 NH3  (cell)

663. AN0887.2a
   ATP + CO2 + Urea <=> ADP + PI + UREAC  (cell)

664. AN0887.2b
   UREAC => 2 CO2 + 2 NH3  (cell)

665. AN6368.2
   ARG + ATP + ATRNA => ALTRNA + AMP + PPi  (cell)

666. AN8859.2
   ASP + ATP => ADP + BASP  (cell)

667. AN4793.2
   BASP + NADPH => ASPSA + NADP + PI  (cell)

668. AN2882.2a
   ASPSA + NADH => HSER + NAD  (cell)

669. AN8843.2
   ATP + HSER => ADP + PHSER  (cell)

670. AN3031.2
   PHSER => PI + THR  (cell)

671. AN2882.2b
   ASPSA + NADPH => HSER + NADP  (cell)

672. AN4739.2
   ASP + ATP + CAIR <=> ADP + PI + SAICAR  (cell)

673. AN0565.2b
   ASP + CAP => CAASP + PI  (cell)

674. AN0961.2
   CAASP <=> DOROA  (cell)

675. AN5999.2
   ASP + CAP => CAASP + PI  (cell)

676. AN2243.2
   ASP + CAP => CAASP + PI  (cell)

677. AN8169.2
   ASN => ASP + NH3  (cell)

678. AN5704.2/AN7489.2/AN0150.2/AN7909.2/AN3276.2b
   ACACPm + 5 MALACPm + 10 NADPHm => 5 ACPm + C120ACPm + 5 CO2m + 10 NADPm  (cell)

679. AN9279.2a
   GLUGSALm + NADPm => GLUm + NADPHm  (cell)

680. AN5704.2/AN7489.2/AN0150.2/AN7909.2/AN3276.2c
   ACACPm + 6 MALACPm + 12 NADPHm => 6 ACPm + C140ACPm + 6 CO2m + 12 NADPm  (cell)

681. AN6025.2a
   GLUGSALm + NADPm => GLUm + NADPHm  (cell)

682. AN5704.2/AN7489.2/AN0150.2/AN7909.2/AN3276.2d
   ACACPm + 6 MALACPm + 11 NADPHm => 6 ACPm + C141ACPm+ 6 CO2m + 11 NADPm  (cell)

683. AN5704.2/AN7489.2/AN0150.2/AN7909.2/AN3276.2e
   ACACPm + 7 MALACPm + 14 NADPHm => 7 ACPm + C160ACPm + 7 CO2m + 14 NADPm  (cell)

684. AN5704.2/AN7489.2/AN0150.2/AN7909.2/AN3276.2f
   ACACPm + 7 MALACPm + 13 NADPHm => 7 ACPm + C161ACPm + 7 CO2m + 13 NADPm  (cell)

685. AN5704.2/AN7489.2/AN0150.2/AN7909.2/AN3276.2g
   ACACPm + 8 MALACPm + 16 NADPHm => 8 ACPm + C180ACPm + 8 CO2m + 16 NADPm  (cell)

686. AN5704.2/AN7489.2/AN0150.2/AN7909.2/AN3276.2h
   ACACPm + 8 MALACPm + 15 NADPHm => 8 ACPm + C181ACPm + 8 CO2m + 15 NADPm  (cell)

687. AN5704.2/AN7489.2/AN0150.2/AN7909.2/AN3276.2i
   ACACPm + 8 MALACPm + 14 NADPHm => 8 ACPm + C182ACPm + 8 CO2m + 14 NADPm  (cell)

688. AN5704.2/AN7489.2/AN0150.2/AN7909.2/AN3276.2j
   2 ACACPm + 17 MALACPm + 34 NADPHm => 17 ACPm + 2 C150ACPm + 17 CO2m + 34 NADPm  (cell)

689. AN5704.2/AN7489.2/AN0150.2/AN7909.2/AN3276.2k
   ACACPm + 7 MALACPm + 12 NADPHm => 7 ACPm + C162ACPm + 7 CO2m + 12 NADPm  (cell)

690. AN5704.2/AN7489.2/AN0150.2/AN7909.2/AN3276.2l
   2 ACACPm + 19 MALACPm + 38 NADPHm => 19 ACPm + 2 C170ACPm + 19 CO2m + 38 NADPm  (cell)

691. AN5704.2/AN7489.2/AN0150.2/AN7909.2/AN3276.2m
   ACACPm + 8 MALACPm + 13 NADPHm => 8 ACPm + C183ACPm + 8 CO2m + 13 NADPm  (cell)

692. AN5704.2/AN7489.2/AN0150.2/AN7909.2/AN3276.2n
   ACACPm + 9 MALACPm + 18 NADPHm => 9 ACPm + C200ACPm + 9 CO2m + 18 NADPm  (cell)

693. AN1913.2a
   ATP + LTRNA + LYS => AMP + LLTRNA + PPi  (cell)

694. AN0428.2a
   ATP + LTRNA + LYS => AMP + LLTRNA + PPi  (cell)

695. AN4888.2b
   PHPYR <=> CO2 + PHACAL  (cell)

696. AN1689.2k
   NAD + PHACAL <=> NADH + PHAC  (cell)

697. AN4126.2j
   NAD + PHACAL <=> NADH + PHAC  (cell)

698. AN0554.2j
   NAD + PHACAL <=> NADH + PHAC  (cell)

699. AN5272.2
   ATP + COA + PHAC <=> AMP + PHAC-COA + PPi  (cell)

700. AN5959.2a
   NADP + PHEN => 4HPP + CO2 + NADPH  (cell)

701. AN1899.2
   4HPP + O2 => CO2 + HOMOGEN  (cell)

702. AN1897.2
   HOMOGEN + O2 => MACAC  (cell)

703. AN1895.2
   MACAC => FUACAC  (cell)

704. AN1896.2
   FUACAC => ACTAC + FUM  (cell)

705. AN5959.2b
   NAD + PHEN => 4HPP + CO2 + NADH  (cell)

706. AN3695.2
   CHOR + GLN => AN + GLU + PYR  (cell)

707. AN1135.2
   DQT => DHSK  (cell)

708. AN1137.2
   NAD + QT <=> DQT + NADH  (cell)

709. AN0565.2a
   2 ATP + CO2 + GLN => 2 ADP + CAP + GLU + PI  (cell)

710. AN5999.2/AN2243.2
   2 ATP + CO2 + GLN => 2 ADP + CAP + GLU + PI  (cell)

711. AN4809.2
   GLN => GLU + NH3  (cell)

712. AN7514.2
   GLN => GLU + NH3  (cell)

713. AN4901.2
   GLN => GLU + NH3  (cell)

714. AN0490.2a
   ATP + GLN + UTP => ADP + CTP + GLU + PI  (cell)

715. AN8216.2b
   ATP + CDP <=> ADP + CTP  (cell)

716. AN0067.2e
   CTP + RTHIO => dCTP + OTHIO  (cell)

717. AN8216.2e
   ATP + dCDP <=> ADP + dCTP  (cell)

718. AN3581.2a
   NADPH + OTHIO => NADP + RTHIO  (cell)

719. AN4770.2
   PAPS + RTHIO => H2SO3 + OTHIO + PAP  (cell)

720. AN1752.2
   H2SO3 + 3 NADPH <=> H2S + 3 NADP  (cell)

721. AN1769.2
   PAP => AMP + PI  (cell)

722. AN7034.2
   PAP => AMP + PI  (cell)

723. AN4380.2/AN0067.2b
   ADP + RTHIO => dADP + OTHIO  (cell)

724. AN4380.2a
   ADP + RTHIO => dADP + OTHIO  (cell)

725. AN4380.2b
   GDP + RTHIO => dGDP + OTHIO  (cell)

726. AN1395.2b
   ATP + dGMP <=> ADP + dGDP  (cell)

727. AN8216.2c
   ATP + dGDP <=> ADP + dGTP  (cell)

728. AN6189.2b
   dGTP => DG + 3 PI  (cell)

729. AN4380.2c
   CDP + RTHIO => dCDP + OTHIO  (cell)

730. AN4258.2b
   ATP + dCMP <=> ADP + dCDP  (cell)

731. AN4380.2d
   RTHIO + UDP => dUDP + OTHIO  (cell)

732. AN8216.2d
   ATP + dUDP <=> ADP + dUTP  (cell)

733. AN0271.2
   dUTP => dUMP + PPi  (cell)

734. AN7028.2
   dUMP + METTHF => DHF + DTMP  (cell)

735. AN8213.2
   ATP + DTMP <=> ADP + DTDP  (cell)

736. AN8216.2f
   ATP + DTDP <=> ADP + DTTP  (cell)

737. AN5939.2b
   DTMP => DT + PI  (cell)

738. AN5336.2b
   DTMP => DT + PI  (cell)

739. AN5655.2b
   DTMP => DT + PI  (cell)

740. AN4258.2e
   ATP + dUMP <=> ADP + dUDP  (cell)

741. AN5939.2a
   dUMP => DU + PI  (cell)

742. AN5336.2a
   dUMP => DU + PI  (cell)

743. AN5655.2a
   dUMP => DU + PI  (cell)

744. AN0067.2c
   ATP + RTHIO => dATP + OTHIO  (cell)

745. AN0067.2d
   GTP + RTHIO => dGTP + OTHIO  (cell)

746. AN0067.2f
   RTHIO + UTP => dUTP + OTHIO  (cell)

747. AN1357.2
   CTP + PCHO => CDPCHO + PPi  (cell)

748. AN3869.2b
   CTP + MVL => CDP + PMVL  (cell)

749. AN4258.2c
   ATP + CMP <=> ADP + CDP  (cell)

750. AN2311.2
   ATP + PMVL => ADP + PPMVL  (cell)

751. AN4414.2
   ATP + PPMVL => ADP + CO2 + IPPP + PI  (cell)